Atropine (part 1 of 2)
Rattus norvegicus, Comparative Toxicogenomics Database, MeSH D001285

Atropine affects the activity of protein:
- Calca (PMID 10075105)

Atropine results in increased expression of mRNA:
- Casp3 (PMID 19815060)

Atropine results in increased expression of protein:
- Fos (PMID 8281324)

Atropine affects the expression of mRNA:
- Nefh (PMID 22954530)

Atropine affects the activity of protein modified form:
- Nppa (PMID 1363893)

Interactions in context:
- [Atropine co-treated with Obidoxime Chloride] inhibits the reaction [Paraoxon results in decreased activity of ACHE protein] (PMID 24881594)
- Atropine inhibits the reaction [Methyl Parathion results in decreased activity of ACHE protein] (PMID 2241428)
- [Methyl Parathion co-treated with pralidoxime co-treated with Atropine] results in decreased expression of ACHE protein (PMID 17963125)
- Obidoxime Chloride inhibits the reaction [[Paraoxon co-treated with pralidoxime co-treated with Atropine] results in decreased activity of ACHE protein] (PMID 26751814)
- [Paraoxon co-treated with pralidoxime co-treated with Atropine] results in decreased activity of ACHE protein (PMID 26751814)
- [pralidoxime co-treated with Atropine] inhibits the reaction [Dichlorvos results in decreased activity of ACHE protein] (PMID 22783142)
- pralidoxime promotes the reaction [[Atropine co-treated with Curcumin] inhibits the reaction [Dichlorvos results in decreased activity of ACHE protein]] (PMID 22783142)
- [tariquidar co-treated with asoxime chloride co-treated with Atropine] inhibits the reaction [Soman results in decreased activity of ACHE protein] (PMID 21600273)
- Atropine inhibits the reaction [Dichlorvos results in decreased expression of ALB protein] (PMID 39733793)
- [asoxime chloride co-treated with Atropine co-treated with Diazepam] affects the reaction [Soman affects the expression of BAX mRNA] (PMID 21971501)
- [Atropine co-treated with pralidoxime] results in decreased expression of BCHE protein (PMID 17963125)
- [Methyl Parathion co-treated with pralidoxime co-treated with Atropine] results in decreased expression of BCHE protein (PMID 17963125)
- Atropine inhibits the reaction [Carbon Tetrachloride results in increased expression of BMP6 mRNA] (PMID 18472332)
- Atropine inhibits the reaction [Methacholine Chloride affects the reaction [CACNA1E protein results in increased transport of Barium]] (PMID 12663092)
- Atropine inhibits the reaction [Dichlorvos results in increased expression of CASP3 mRNA] (PMID 39733793)
- Atropine promotes the reaction [Mecamylamine inhibits the reaction [Paraoxon results in decreased expression of CHRNA4 mRNA]] (PMID 21791372)
- Atropine promotes the reaction [Mecamylamine inhibits the reaction [Paraoxon results in decreased expression of CHRNA4 protein]] (PMID 21791372)
- Atropine promotes the reaction [Mecamylamine inhibits the reaction [Paraoxon results in decreased expression of CHRNB2 mRNA]] (PMID 21791372)
- Atropine promotes the reaction [Mecamylamine inhibits the reaction [Paraoxon results in decreased expression of CHRNB2 protein]] (PMID 21791372)
- [asoxime chloride co-treated with Atropine co-treated with Diazepam] affects the reaction [Soman affects the phosphorylation of CREB1 protein] (PMID 21971501)
- Atropine inhibits the reaction [acephate results in increased expression of CRH mRNA] (PMID 12039681)
- Atropine inhibits the reaction [acephate results in increased secretion of CRH protein] (PMID 12039681)
- Atropine inhibits the reaction [methamidophos results in increased expression of CRH mRNA] (PMID 12039681)
- Atropine inhibits the reaction [methamidophos results in increased secretion of CRH protein] (PMID 12039681)
- Atropine inhibits the reaction [Pilocarpine results in increased expression of EGR1 mRNA] (PMID 7968354)
- Atropine inhibits the reaction [Pilocarpine results in increased expression of EGR2 mRNA] (PMID 7968354)
- [asoxime chloride co-treated with Atropine co-treated with Diazepam] affects the reaction [Soman results in increased expression of FOS protein] (PMID 21971501)
- Atropine inhibits the reaction [Pilocarpine results in increased expression of FOS mRNA] (PMID 7968354)
- Atropine inhibits the reaction [[Pentobarbital co-treated with L-pyroglutamyl-L-histidyl-3,3-dimethylprolinamide] results in increased expression of GHRL protein] (PMID 16959836)
- Atropine inhibits the reaction [Dichlorvos results in increased activity of GPT protein] (PMID 39733793)
- Atropine inhibits the reaction [Dichlorvos results in decreased activity of HMGCR protein] (PMID 39733793)
- Atropine inhibits the reaction [Dichlorvos results in decreased expression of IL10 mRNA] (PMID 39733793)
- [asoxime chloride co-treated with Atropine co-treated with Diazepam] affects the reaction [Soman affects the phosphorylation of JUN protein] (PMID 21971501)
- Atropine inhibits the reaction [Pilocarpine results in increased expression of JUNB mRNA] (PMID 7968354)
- [asoxime chloride co-treated with Atropine co-treated with Diazepam] affects the reaction [Soman results in increased phosphorylation of MAPK1 protein] (PMID 21971501)
- [asoxime chloride co-treated with Atropine co-treated with Diazepam] affects the reaction [Soman results in increased phosphorylation of MAPK14 protein] (PMID 21971501)
- [asoxime chloride co-treated with Atropine co-treated with Diazepam] affects the reaction [Soman results in increased phosphorylation of MAPK3 protein] (PMID 21971501)
- [asoxime chloride co-treated with Atropine co-treated with Diazepam] affects the reaction [Soman results in increased phosphorylation of MAPK8 protein] (PMID 21971501)
- Atropine inhibits the reaction [Indomethacin results in increased activity of NOS2 protein] (PMID 15610444, 16944022)
- Atropine inhibits the reaction [Indomethacin results in increased expression of NOS2 mRNA] (PMID 16944022)
- Atropine inhibits the reaction [PNOC protein binds to and results in increased activity of OPRL1 protein] (PMID 12007927)
- Atropine inhibits the reaction [Acetylcholine results in increased expression of POMC protein] (PMID 7588217)
- Atropine affects the reaction [Indomethacin results in increased expression of PTGS2] (PMID 16259740)
- Atropine inhibits the reaction [Indomethacin results in increased expression of PTGS2] (PMID 16804302)
- Atropine inhibits the reaction [Indomethacin results in increased expression of PTGS2 mRNA] (PMID 15104355)
- Atropine inhibits the reaction [SC 560 results in increased expression of PTGS2 mRNA] (PMID 15104355, 15610444)
- [asoxime chloride co-treated with Atropine co-treated with Diazepam] affects the reaction [Soman affects the phosphorylation of RELA protein] (PMID 21971501)
- Atropine inhibits the reaction [Dichlorvos results in increased expression of RELA mRNA] (PMID 39733793)
- [Atropine co-treated with Obidoxime Chloride co-treated with Diazepam] inhibits the reaction [Dichlorvos results in increased expression of TAT protein] (PMID 7761789)
- Atropine inhibits the reaction [Carbon Tetrachloride results in increased expression of TGFB1 mRNA] (PMID 18472332)
- [pralidoxime co-treated with Atropine] inhibits the reaction [methamidophos results in decreased expression of TSHB protein] (PMID 15891268)
- [Ketamine co-treated with Midazolam co-treated with Valproic Acid] inhibits the reaction [[Sarin co-treated with [Atropine co-treated with trimethylene-bis(4-hydroxyiminomethylpyridinium)]] results in increased expression of TSPO protein] (PMID 33823148)
- [Sarin co-treated with [Atropine co-treated with trimethylene-bis(4-hydroxyiminomethylpyridinium)]] results in increased expression of TSPO protein (PMID 33823148)

Effects on cell and tissue processes:
- [Atropine co-treated with Ketamine] results in decreased adult locomotory behavior (PMID 26205086)
- [Soman co-treated with Atropine co-treated with Ketamine] results in increased adult locomotory behavior (PMID 26205086)
- Atropine inhibits the reaction [Dichlorvos results in decreased alkaline phosphatase activity], in Liver (PMID 39733793)
- Atropine inhibits the reaction [Dichlorvos results in increased alkaline phosphatase activity], in Plasma (PMID 39733793)
- Atropine inhibits the reaction [[[2-Amino-5-phosphonovalerate co-treated with Picrotoxin] affects response to electrical stimulus] which results in decreased AMPA selective glutamate receptor signaling pathway], in Hippocampus (PMID 35137321)
- Atropine inhibits the reaction [Pyridostigmine Bromide results in increased apoptotic process], in Neocortex (PMID 11022862)
- Atropine inhibits the reaction [Pyridostigmine Bromide results in increased apoptotic process], in Corpus Striatum (PMID 11022862)
- Atropine inhibits the reaction [Pyridostigmine Bromide results in increased apoptotic process], in Hippocampus (PMID 11022862)
- Atropine inhibits the reaction [[Dichlorvos affects calcium ion homeostasis] which results in increased abundance of Calcium], in Liver (PMID 39733793)
- Atropine inhibits the reaction [Carbachol inhibits the reaction [Colforsin results in increased cAMP biosynthetic process]], in Cerebral Cortex (PMID 11835623)
- Atropine inhibits the reaction [O,O-diethyl O-3,5,6-trichloro-2-pyridyl phosphate inhibits the reaction [Colforsin results in increased cAMP biosynthetic process]], in Cerebral Cortex (PMID 11835623)
- Atropine inhibits the reaction [Oxotremorine inhibits the reaction [Colforsin results in increased cAMP biosynthetic process]], in Cerebral Cortex (PMID 11835623)
- Atropine inhibits the reaction [Paraoxon inhibits the reaction [Colforsin results in increased cAMP biosynthetic process]], in Cerebral Cortex (PMID 11835623)
- Atropine affects the reaction [Paraquat results in increased cell death], in Hippocampus, Neurons, Cells, Cultured (PMID 28916328)
- Atropine inhibits the reaction [[Dichlorvos affects chloride ion homeostasis] which results in increased abundance of Chlorides], in Liver (PMID 39733793)
- Atropine inhibits the reaction [[Dichlorvos affects cholesterol metabolic process] which results in increased abundance of Cholesterol], in Liver (PMID 39733793)
- [Atropine co-treated with Obidoxime Chloride] inhibits the reaction [Paraoxon results in decreased cholinesterase activity], in Blood (PMID 27256520)
- Atropine inhibits the reaction [Paraoxon results in increased dopamine secretion], in Corpus Striatum (PMID 30292885)
- Atropine inhibits the reaction [Carbachol affects excitatory postsynaptic potential], in Mesencephalon (PMID 18678620)
- Atropine results in decreased excitatory postsynaptic potential, in Somatosensory Cortex, Pyramidal Cells (PMID 8385746)
- Atropine inhibits the reaction [[Dichlorvos affects glutathione metabolic process] which results in decreased abundance of Glutathione], in Liver (PMID 39733793)
- Atropine results in decreased G protein-coupled acetylcholine receptor signaling pathway, in Corpus Striatum (PMID 31479693)
- Atropine inhibits the reaction [[Dichlorvos affects hydrogen peroxide metabolic process] which results in increased abundance of Hydrogen Peroxide], in Liver (PMID 39733793)
- Atropine results in increased inhibitory chemical synaptic transmission, in CA1 Region, Hippocampal, Pyramidal Cells (PMID 35137321)
- Atropine inhibits the reaction [Carbachol affects inhibitory postsynaptic potential], in Mesencephalon (PMID 18678620)
- Atropine inhibits the reaction [ginsenoside Re results in increased intestine smooth muscle contraction], in Jejunum (PMID 24658813)
- Atropine inhibits the reaction [Dichlorvos results in decreased lactate dehydrogenase activity], in Liver (PMID 39733793)
- Atropine inhibits the reaction [Dichlorvos results in increased lactate dehydrogenase activity], in Plasma (PMID 39733793)
- Atropine inhibits the reaction [[Dichlorvos results in increased L-alanine:2-oxoglutarate aminotransferase activity] which results in increased activity of GPT protein], in Plasma (PMID 39733793)
- Atropine inhibits the reaction [Dichlorvos results in decreased L-aspartate:2-oxoglutarate aminotransferase activity], in Liver (PMID 39733793)
- Atropine inhibits the reaction [Dichlorvos results in increased L-aspartate:2-oxoglutarate aminotransferase activity], in Plasma (PMID 39733793)
- Atropine inhibits the reaction [[Dichlorvos results in increased lipid oxidation] which results in increased abundance of Malondialdehyde], in Liver (PMID 39733793)
- Atropine inhibits the reaction [[Dichlorvos affects magnesium ion homeostasis] which results in decreased abundance of Magnesium], in Liver (PMID 39733793)
- [Ketamine co-treated with Midazolam co-treated with Valproic Acid] inhibits the reaction [[Sarin co-treated with [Atropine co-treated with trimethylene-bis(4-hydroxyiminomethylpyridinium)]] results in increased microglial cell proliferation], in Piriform Cortex (PMID 33823148)
- [Ketamine co-treated with Midazolam co-treated with Valproic Acid] inhibits the reaction [[Sarin co-treated with [Atropine co-treated with trimethylene-bis(4-hydroxyiminomethylpyridinium)]] results in increased microglial cell proliferation], in Frontal Lobe (PMID 33823148)
- [Ketamine co-treated with Midazolam co-treated with Valproic Acid] inhibits the reaction [[Sarin co-treated with [Atropine co-treated with trimethylene-bis(4-hydroxyiminomethylpyridinium)]] results in increased microglial cell proliferation], in Thalamus (PMID 33823148)
- [Ketamine co-treated with Midazolam co-treated with Valproic Acid] inhibits the reaction [[Sarin co-treated with [Atropine co-treated with trimethylene-bis(4-hydroxyiminomethylpyridinium)]] results in increased microglial cell proliferation], in CA1 Region, Hippocampal (PMID 33823148)
- [Ketamine co-treated with Midazolam co-treated with Valproic Acid] inhibits the reaction [[Sarin co-treated with [Atropine co-treated with trimethylene-bis(4-hydroxyiminomethylpyridinium)]] results in increased microglial cell proliferation], in CA3 Region, Hippocampal (PMID 33823148)
- [Sarin co-treated with [Atropine co-treated with trimethylene-bis(4-hydroxyiminomethylpyridinium)]] results in increased microglial cell proliferation, in Frontal Lobe (PMID 33823148)
- [Sarin co-treated with [Atropine co-treated with trimethylene-bis(4-hydroxyiminomethylpyridinium)]] results in increased microglial cell proliferation, in Piriform Cortex (PMID 33823148)
- [Sarin co-treated with [Atropine co-treated with trimethylene-bis(4-hydroxyiminomethylpyridinium)]] results in increased microglial cell proliferation, in Thalamus (PMID 33823148)
- [Sarin co-treated with [Atropine co-treated with trimethylene-bis(4-hydroxyiminomethylpyridinium)]] results in increased microglial cell proliferation, in CA1 Region, Hippocampal (PMID 33823148)
- [Sarin co-treated with [Atropine co-treated with trimethylene-bis(4-hydroxyiminomethylpyridinium)]] results in increased microglial cell proliferation, in CA3 Region, Hippocampal (PMID 33823148)
- [Ketamine co-treated with Midazolam co-treated with Valproic Acid] inhibits the reaction [[Sarin co-treated with [Atropine co-treated with trimethylene-bis(4-hydroxyiminomethylpyridinium)]] results in decreased microtubule cytoskeleton organization], in Frontal Lobe (PMID 33823148)
- [Ketamine co-treated with Midazolam co-treated with Valproic Acid] inhibits the reaction [[Sarin co-treated with [Atropine co-treated with trimethylene-bis(4-hydroxyiminomethylpyridinium)]] results in decreased microtubule cytoskeleton organization], in Piriform Cortex (PMID 33823148)
- [Ketamine co-treated with Midazolam co-treated with Valproic Acid] inhibits the reaction [[Sarin co-treated with [Atropine co-treated with trimethylene-bis(4-hydroxyiminomethylpyridinium)]] results in decreased microtubule cytoskeleton organization], in Thalamus (PMID 33823148)
- [Ketamine co-treated with Midazolam co-treated with Valproic Acid] inhibits the reaction [[Sarin co-treated with [Atropine co-treated with trimethylene-bis(4-hydroxyiminomethylpyridinium)]] results in decreased microtubule cytoskeleton organization], in CA1 Region, Hippocampal (PMID 33823148)
- [Ketamine co-treated with Midazolam co-treated with Valproic Acid] inhibits the reaction [[Sarin co-treated with [Atropine co-treated with trimethylene-bis(4-hydroxyiminomethylpyridinium)]] results in decreased microtubule cytoskeleton organization], in CA3 Region, Hippocampal (PMID 33823148)
- Midazolam inhibits the reaction [[Sarin co-treated with [Atropine co-treated with trimethylene-bis(4-hydroxyiminomethylpyridinium)]] results in decreased microtubule cytoskeleton organization], in Frontal Lobe (PMID 33823148)
- Midazolam inhibits the reaction [[Sarin co-treated with [Atropine co-treated with trimethylene-bis(4-hydroxyiminomethylpyridinium)]] results in decreased microtubule cytoskeleton organization], in Piriform Cortex (PMID 33823148)
- Midazolam inhibits the reaction [[Sarin co-treated with [Atropine co-treated with trimethylene-bis(4-hydroxyiminomethylpyridinium)]] results in decreased microtubule cytoskeleton organization], in Thalamus (PMID 33823148)
- Midazolam inhibits the reaction [[Sarin co-treated with [Atropine co-treated with trimethylene-bis(4-hydroxyiminomethylpyridinium)]] results in decreased microtubule cytoskeleton organization], in CA1 Region, Hippocampal (PMID 33823148)
- Midazolam inhibits the reaction [[Sarin co-treated with [Atropine co-treated with trimethylene-bis(4-hydroxyiminomethylpyridinium)]] results in decreased microtubule cytoskeleton organization], in CA3 Region, Hippocampal (PMID 33823148)
- [Sarin co-treated with [Atropine co-treated with trimethylene-bis(4-hydroxyiminomethylpyridinium)]] results in decreased microtubule cytoskeleton organization, in Frontal Lobe (PMID 33823148)
- [Sarin co-treated with [Atropine co-treated with trimethylene-bis(4-hydroxyiminomethylpyridinium)]] results in decreased microtubule cytoskeleton organization, in Piriform Cortex (PMID 33823148)
- [Sarin co-treated with [Atropine co-treated with trimethylene-bis(4-hydroxyiminomethylpyridinium)]] results in decreased microtubule cytoskeleton organization, in Thalamus (PMID 33823148)
- [Sarin co-treated with [Atropine co-treated with trimethylene-bis(4-hydroxyiminomethylpyridinium)]] results in decreased microtubule cytoskeleton organization, in CA1 Region, Hippocampal (PMID 33823148)
- [Sarin co-treated with [Atropine co-treated with trimethylene-bis(4-hydroxyiminomethylpyridinium)]] results in decreased microtubule cytoskeleton organization, in CA3 Region, Hippocampal (PMID 33823148)
- Atropine inhibits the reaction [[Dichlorvos affects monoatomic anion homeostasis] which results in increased abundance of Bicarbonates], in Liver (PMID 39733793)
- Atropine inhibits the reaction [Dichlorvos results in increased necrotic cell death], in Liver (PMID 39733793)
- Atropine results in increased negative regulation of pancreatic juice secretion, in Pancreas (PMID 9342945)
- platycodin D inhibits the reaction [Atropine results in increased negative regulation of pancreatic juice secretion], in Pancreas (PMID 9342945)
- [asoxime chloride co-treated with Atropine] inhibits the reaction [cyclohexyl methylphosphonofluoridate results in increased neuron death] (PMID 17685413)
- Atropine inhibits the reaction [[Dichlorvos affects nitric oxide metabolic process] which results in increased abundance of Nitric Oxide], in Liver (PMID 39733793)
- Atropine inhibits the reaction [[Dichlorvos affects phospholipid metabolic process] which results in increased abundance of Phospholipids], in Liver (PMID 39733793)
